# Mycosubtilin
KEGG compound C12030

## Pathways
- Nonribosomal peptide structures (map01054)
